Class: enzyme

Ligands:
- sucunamostat (inhibitor, inhibition; pIC50 8.3; human; PMID 31508234)
- sucunamostat (inhibitor, inhibition; pIC50 8.3; rat; PMID 31508234)

Target: transmembrane serine protease 15
Family: S1: Chymotrypsin
Genes: human TMPRSS15; mouse Tmprss15; rat Tmprss15